# AMPK

Organism: Mus musculus
Source: iPTMnet
Note: the organism is that of the substrates

Substrates (phosphorylation sites) (35):
- Cry1 (cryptochrome circadian regulator 1): S280 (UniProt); S71 (UniProt); PMID 19833968
- Pik3c3 (phosphatidylinositol 3-kinase catalytic subunit type 3): S165 (UniProt); T163 (UniProt); PMID 23332761
- Hdac5 (histone deacetylase 5): S250 (UniProt); S488 (UniProt); PMID 17468767
- Rptor (regulatory associated protein of MTOR, complex 1): S722 (UniProt); S792 (UniProt); PMID 18439900
- Klc1 (kinesin light chain 1): S520 (UniProt); S523 (UniProt); PMID 21183079
- H2bc7 (H2B clustered histone 7): S37 (UniProt); PMID 20647423
- Acacb (acetyl-Coenzyme A carboxylase beta): S212 (UniProt); PMID 24913514
- H2bc27 (H2B clustered histone 27): S37 (UniProt); PMID 20647423
- H2bc3 (H2B clustered histone 3): S37 (UniProt); PMID 20647423
- H2bc18 (H2B clustered histone 18): S37 (UniProt); PMID 20647423
- Crtc2 (CREB regulated transcription coactivator 2): S171 (UniProt); PMID 16148943
- H2bc12 (H2B clustered histone 12): S37 (UniProt); PMID 20647423
- Ctnnb1 (catenin beta 1): S552 (UniProt); PMID 17242355
- Irs1 (insulin receptor substrate 1): S789 (UniProt); PMID 11598104
- Acaca (acetyl-Coenzyme A carboxylase alpha): S79 (UniProt); PMID 17208939
- Trp53 (transformation related protein 53): S18 (UniProt); PMID 15195100
- Vasp (vasodilator-stimulated phosphoprotein): S318 (UniProt); PMID 21945940
- H2bc22 (H2B clustered histone 22): S37 (UniProt); PMID 20647423
- H2bc14 (H2B clustered histone 14): S37 (UniProt); PMID 20647423
- Becn1 (beclin 1, autophagy related): S91 (UniProt); S94 (UniProt); PMID 23332761
- Ark2n (arkadia (RNF111) N-terminal like PKA signaling regulator 2N): S67 (UniProt); PMID 35882232
- Ppargc1a (peroxisome proliferative activated receptor, gamma, coactivator 1 alpha): S538 (UniProt); T177 (UniProt); PMID 17609368
- Tbc1d1 (TBC1 domain family, member 1): S231 (UniProt); S700 (UniProt); PMID 19740738
- H2bc4 (H2B clustered histone 4): S37 (UniProt); PMID 20647423
- Gys1 (glycogen synthase 1, muscle): S8 (UniProt); PMID 15561936
- H2bc9 (H2B clustered histone 9): S37 (UniProt); PMID 20647423
- Nos3 (nitric oxide synthase 3, endothelial cell): S1176 (UniProt); PMID 21183079
- Srebf1 (sterol regulatory element binding transcription factor 1): S389 (UniProt); PMID 21459323
- Atp6v1a (ATPase, H+ transporting, lysosomal V1 subunit A): S384 (UniProt); PMID 23863464
- Lipe (lipase E, hormone sensitive type): S559 (UniProt); PMID 19921680
- Wdr24 (WD repeat domain 24): S155 (UniProt); PMID 36732624
- Fnip1 (folliculin interacting protein 1): S220 (UniProt); PMID 37079666
- H2bc21 (H2B clustered histone 21): S37 (UniProt); PMID 20647423
- Ulk1 (unc-51 like kinase 1): S317 (UniProt); S555 (UniProt); S637 (UniProt); S777 (UniProt); PMID 21258367, 21205641, 21183079
- H2bc26 (H2B clustered histone 26): S37 (UniProt); PMID 20647423
